SynGO synapse annotation of Dgkq
Organism: Mus musculus
Type: Gene Ontology causal activity model
Rationale: DGKθ is shown to primarily localize to Glut synapses (Fig.1E-G). Biochemical enrichment suggests localization to both pre- and postsynaptic compartments (Fig.D).. Experimental description: From personal communication with the author: Western blot: mouse tissue Immunocytochem: rat neurons 31/10/2017 Pim - Since pre post localization depends on panel D I make the annotation to the mouse species

Annotated activities:
1. activity of Dgkq [PMID 26748701]
   occurs in: postsynapse (part of glutamatergic synapse (part of hippocampal formation)) [PMID 26748701]

2. activity of Dgkq [PMID 26748701]
   occurs in: postsynapse (part of forebrain) [PMID 26748701]

Gene products: Dgkq